Riboflavin metabolism in an organism that the file does not name
Subsystem of OptFlux repository model iCyc792, a genome-scale metabolic model of an organism that the file does not name. It holds 9 reactions and 5 genes.
The model file names no subsystems; reactions are grouped by the subsystem or pathway that their identifiers have in BiGG, VMH, KEGG or MetaCyc, so a group may be only a fragment of its pathway.

reaction | equation | compartment | EC | gene rule | PMID
GTP cyclohydrolase II | 3 H2O + GTP -> H+ + PPi + Formate + 2,5-Diamino-6-(5'-phosphoribosylamino)-4-pyrimidineone | cytosol | 3.5.4.25 | PCC7424_1963 | -
2,5-Diamino-6-hydroxy-4-(5-phosphoribosylamino)-pyrimidine | H2O + H+ + 2,5-Diamino-6-(5'-phosphoribosylamino)-4-pyrimidineone -> NH3 + 5-Amino-6--5-phosphoribosylaminouracil | cytosol | 3.5.4.26 | PCC7424_0498 | -
5-amino-6-(5-phosphoribitylamino)uracil:NADP+ 1'-oxidoreductase | H+ + NADPH + 5-Amino-6--5-phosphoribosylaminouracil -> NADP + 5-Amino-6--5-phosphoribitylaminouracil | cytosol | 1.1.1.193 | PCC7424_0498 | -
pyrimidine phosphatase | H2O + 5-Amino-6--5-phosphoribitylaminouracil -> H+ + Phosphate + 4--1-D-Ribitylamino-5-aminouracil | cytosol | 3.1.3.- | - | -
6,7-Dimethyl-8-(1-D-ribityl)lumazine:6,7-dimethyl-8-(1-D-ribityl) | 4--1-D-Ribitylamino-5-aminouracil + 3-4-dihydroxy-2-butanone4-phosphate -> 2 H2O + H+ + Phosphate + 6-7-Dimethyl-8--1-D-ribityllumazine | cytosol | 2.5.1.9 | PCC7424_3262 | -
Riboflavin synthase | 2 6-7-Dimethyl-8--1-D-ribityllumazine -> Riboflavin + 4--1-D-Ribitylamino-5-aminouracil | cytosol | 2.5.1.9 | PCC7424_0243 | -
ATP:riboflavin 5'-phosphotransferase | ATP + Riboflavin -> ADP + FMN | cytosol | 2.7.1.26 | PCC7424_4028 | -
ATP:FMN adenylyltransferase | H+ + ATP + FMN -> PPi + FAD | cytosol | 2.7.7.2 | PCC7424_4028 | -
3,4-Dihydroxy-2-butanone 4-phosphate synthase | D-Ribulose5-phosphate -> H+ + Formate + 3-4-dihydroxy-2-butanone4-phosphate | cytosol | 4.1.99.12 | PCC7424_1963 | -

Genes: PCC7424_0243, PCC7424_4028, PCC7424_1963, PCC7424_0498, PCC7424_3262